# BetI regulon

Organism: Escherichia coli str. K-12 substr. MG1655
Source: RegPrecise 3
Regulator type: Transcription factor
Regulation mode: repressor
Size: 4 genes in 2 operons
Method: comparative genomics reconstruction; positions are relative to the first gene's start codon

Regulated operons:
- betI-betB-betA. Site: TATATTGAACGTCCAATCAA at -66 (score 6.6). Genes: betI (b0313): transcriptional regulator of glycine betaine synthesis; betB (b0312): betaine aldehyde dehydrogenase, NAD-dependent; betA (b0311): choline dehydrogenase.
- betT. Site: TTGATTGGACGTTCAATATA at -82 (score 6.7). Genes: betT (b0314): choline transporter of high affinity.

Biological process: Glycine betaine synthesis
Effector: Choline
Regulator family: TetR
Regulator locus tag: b0313
Regulog: BetI - Enterobacteriales
